iAPECO1_1312: Transport Inner Membrane
Organism: Escherichia coli APEC O1
10 reactions and 6 genes.

1. L cystine uptake via ABC system periplasm (CYSIabcpp), EC 3.6.3.21
   ATP [cytosol] + L Cystine [periplasm] + H2O [cytosol] => ADP [cytosol] + L Cystine [cytosol] + H+ [cytosol] + Phosphate [cytosol]

2. Tartrate facilitated transport periplasm (TARTRtpp)
   L-tartrate [periplasm] <=> L-tartrate [cytosol]

3. Aminoimidazole riboside facilitated transport periplasm (AIRStpp)
   Aminoimidazole-riboside [periplasm] <=> Aminoimidazole-riboside [cytosol]

4. D Glycerate 2 phosphate phosphate antiporter periplasm (2PGt6pp)
   D-Glycerate 2-phosphate [periplasm] + Phosphate [cytosol] => D-Glycerate 2-phosphate [cytosol] + Phosphate [periplasm]
   Genes: APECO1_RS16935

5. Phosphoenolpyruvate phosphate antiporter periplasm (PEPt6pp)
   Phosphoenolpyruvate [periplasm] + Phosphate [cytosol] => Phosphoenolpyruvate [cytosol] + Phosphate [periplasm]
   Genes: APECO1_RS16935

6. Salicin transport via PEPPyr  periplasm (SALCptspp)
   Phosphoenolpyruvate [cytosol] + Salicin [periplasm] => Pyruvate [cytosol] + Salicin 6-phosphate [cytosol]
   Genes: APECO1_RS08415 and APECO1_RS08420 and APECO1_RS08425

7. Cellobiose transport via PEPPyr  periplasm (CLBptspp)
   Cellobiose [periplasm] + Phosphoenolpyruvate [cytosol] => Cellobiose 6 phosphate [cytosol] + Pyruvate [cytosol]
   Genes: APECO1_RS08415 and APECO1_RS08420 and APECO1_RS08425

8. Oxaloacetate transport via proton symport 2 H  periplasm (OAAt2_2pp)
   2 H+ [periplasm] + Oxaloacetate [periplasm] => 2 H+ [cytosol] + Oxaloacetate [cytosol]
   Genes: APECO1_RS20220

9. 3 Phospho D glycerate phosphate antiporter periplasm (3PGt6pp)
   3-Phospho-D-glycerate [periplasm] + Phosphate [cytosol] => 3-Phospho-D-glycerate [cytosol] + Phosphate [periplasm]
   Genes: APECO1_RS16935

10. 4 hydroxyphenylacetate transport in via proton symport periplasm (4HOXPACt2pp)
   4-Hydroxyphenylacetate [periplasm] + H+ [periplasm] => 4-Hydroxyphenylacetate [cytosol] + H+ [cytosol]
   Genes: APECO1_RS12525